Pathway figure: Additional regulators of DSC aging
Paper: Decoding Dental Stem Cell Aging: Mechanisms, Therapeutic Strategies, and Beyond. Xinyuan Zhao, et al. Adv Sci (Weinh). 2025 Nov;12(44). PMC12667496, F4
Possible Homo sapiens genes, matched automatically to the figure's text: PSAT1, PHGDH, IGFBP7, SIRT1, ROR2, STK4, FOXO1, RUNX2, CTNNB1, LRP5, MTOR

Caption: Additional regulators of DSC aging. A) In aging‐DPSCs, reduced PSAT1/PHGDH expression lowers SAM levels, decreasing p16 DNA methylation and upregulating p16, leading to diminished stemness and differentiation. B) IGFBP7 activates SIRT1 via metabolic pathways, inducing H3K36 deacetylation and suppressing p21 transcription, thereby delaying DPSC aging. C) ROR2 inhibits STK4 phosphorylation, promoting FOXO1 nuclear translocation. FOXO1 binds the SMS1 promoter, reducing SMS1 transcription, which decreases SM biosynthesis and prevents DPSC senescence. D) LRP5 upregulates RUNX2, β‐catenin, and COL1A1 in PDLSCs, while phosphorylated mTOR enhances nuclear accumulation, promoting osteogenic differentiation
